MAZ (MYC associated zinc finger protein)
Homo sapiens, CollecTRI2

Regulator class: DNA-binding transcription factor
Content: signed links from curated resources and from text mining of abstracts (ExTRI2); counts in brackets are statements of an increase or a decrease

Activated targets (51):
- VEGFA (vascular endothelial growth factor A): ExTRI2, NTNU Curated (16 up, 0 down); PMID 17237427, 18836240, 21665940, 22415301, 23926105, 25449683
- STAT3 (signal transducer and activator of transcription 3): ExTRI2; PMID 30181395
- CD44 (CD44 molecule (IN blood group)): ExTRI2; PMID 37101376
- TAL1 (TAL bHLH transcription factor 1, erythroid differentiation factor): ExTRI2, GEREDB; PMID 7632958
- MMP14 (matrix metallopeptidase 14): ExTRI2, TRRUST (4 up, 0 down); PMID 15528467
- PTH (parathyroid hormone): ExTRI2, GEREDB (2 up, 0 down); PMID 12684688, 11116210, 14765995
- MNX1 (motor neuron and pancreas homeobox 1): ExTRI2; PMID 33093444
- TJP1 (tight junction protein 1): ExTRI2; PMID 25201524, 28153728, 36414212
- ARHGDIG (Rho GDP dissociation inhibitor gamma): NTNU Curated; PMID 22944911
- SAA1 (serum amyloid A1): ExTRI2; PMID 12270922
- SLC29A1 (solute carrier family 29 member 1 (Augustine blood group)): ExTRI2, GEREDB; PMID 11027664
- PLCL1 (phospholipase C like 1 (inactive)): ExTRI2; PMID 16952428
- KRAS (KRas proto-oncogene, GTPase): ExTRI2 (10 up, 0 down); PMID 23471001, 27929127, 25449683, 20457603, 35286386, 36522653, 31488180, 29165690 and 2 more
- CLDN5 (claudin 5): ExTRI2; PMID 25201524
- TK1 (thymidine kinase 1): ExTRI2; PMID 31589613
- SIX4 (SIX homeobox 4): ExTRI2; PMID 18710939
- RET (ret proto-oncogene): ExTRI2; PMID 25749382
- PDPN (podoplanin): ExTRI2, GOA (2 up, 0 down); PMID 25487955
- HRAS (HRas proto-oncogene, GTPase): ExTRI2, TRRUST (7 up, 0 down); PMID 21931711, 25449683, 26713101, 25013182, 31488180
- MAP2K2 (mitogen-activated protein kinase kinase 2): ExTRI2 (2 up, 0 down); PMID 34183010
- INS (insulin): ExTRI2, GEREDB (2 up, 0 down); PMID 1454839, 8507192, 11070077
- HBA2 (hemoglobin subunit alpha 2): ExTRI2; PMID 34351390
- CDKN1A (cyclin dependent kinase inhibitor 1A): ExTRI2, NTNU Curated (6 up, 0 down); PMID 15067082, 19160485
- CLCNKA (chloride voltage-gated channel Ka): ExTRI2, TRRUST; PMID 10982849, 11473619
- GRIN1 (glutamate ionotropic receptor NMDA type subunit 1): ExTRI2 (2 up, 0 down); PMID 12425938
- CAV1 (caveolin 1): ExTRI2 (2 up, 0 down); PMID 24891620
- TGFB1 (transforming growth factor beta 1): ExTRI2; PMID 24819318
- RAG2 (recombination activating 2): ExTRI2 (3 up, 0 down); PMID 15094381
- KLK3 (kallikrein related peptidase 3): ExTRI2; PMID 21051589
- MMP2 (matrix metallopeptidase 2): GOA; PMID 25487955
- MMP1 (matrix metallopeptidase 1): ExTRI2, TRRUST, DoRothEA_A (9 up, 0 down); PMID 19028685, 12528113, 15067082, 15498774, 12697757
- CKM (creatine kinase, M-type): ExTRI2; PMID 18710939
- KLF4 (KLF transcription factor 4): ExTRI2; PMID 23926105
- FGG (fibrinogen gamma chain): GEREDB, NTNU Curated; PMID 10975860
- XIAP (X-linked inhibitor of apoptosis): GOA; PMID 25487955
- TSG101 (tumor susceptibility 101): ExTRI2, TRRUST (2 up, 0 down); PMID 21556761
- PNMT (phenylethanolamine N-methyltransferase): ExTRI2, NTNU Curated (4 up, 0 down); PMID 14573768, 12746560, 12684688, 10085109
- LGALS4 (galectin 4): ExTRI2; PMID 11809795
- SHARPIN (SHANK associated RH domain interactor): ExTRI2; PMID 34976812
- TMEM105 (TMEM105 long non-coding RNA): ExTRI2; PMID 36737428
- PPARG (peroxisome proliferator activated receptor gamma): GEREDB, NTNU Curated; PMID 17902047, 19061500
- ZNF217 (zinc finger protein 217): ExTRI2; PMID 27768596
- CXXC5 (CXXC finger protein 5): ExTRI2; PMID 34341443
- CDKN2B (cyclin dependent kinase inhibitor 2B): ExTRI2; PMID 19160485
- MMP9 (matrix metallopeptidase 9): ExTRI2, TRRUST, GOA (6 up, 0 down); PMID 16148153, 25487955
- MYC (MYC proto-oncogene, bHLH transcription factor): ExTRI2, TFactS, NTNU Curated, DoRothEA_A (6 up, 5 down); PMID 11527412, 21559684, 7988563, 8844723, 9294605, 10383467, 10669750, 1549358 and 10 more
- SERPINB2 (serpin family B member 2): GEREDB; PMID 19074642
- HLA-H (major histocompatibility complex, class I, H (pseudogene)): ExTRI2; PMID 36623412
- GDNF (glial cell derived neurotrophic factor): ExTRI2 (2 up, 0 down); PMID 25749382
- BCL2 (BCL2 apoptosis regulator): GOA; PMID 25487955
- HLA-DQB2 (major histocompatibility complex, class II, DQ beta 2): ExTRI2; PMID 36623412

Repressed targets (16):
- AR (androgen receptor): ExTRI2; PMID 23609189
- RNASE2 (ribonuclease A family member 2): ExTRI2, GEREDB (1 up, 1 down); PMID 17927842
- OCLN (occludin): ExTRI2 (1 up, 1 down); PMID 25201524, 28153728, 24891620, 36414212
- WNT2B (Wnt family member 2B): ExTRI2; PMID 32571845
- NOS3 (nitric oxide synthase 3): ExTRI2, GEREDB (0 up, 2 down); PMID 12684688
- MYB (MYB proto-oncogene, transcription factor): ExTRI2, NTNU Curated (3 up, 3 down); PMID 18252774, 28973440
- GATA4 (GATA binding protein 4): ExTRI2; PMID 23239811
- FN1 (fibronectin 1): ExTRI2 (0 up, 2 down); PMID 37664917
- CFTR (CF transmembrane conductance regulator): ExTRI2; PMID 18319256
- TERT (telomerase reverse transcriptase): NTNU Curated; PMID 24074563
- FZD4 (frizzled class receptor 4): ExTRI2; PMID 32571845
- PTH1R (parathyroid hormone 1 receptor): ExTRI2, TFactS (1 up, 1 down); PMID 12684688, 14765995
- SP4 (Sp4 transcription factor): ExTRI2; PMID 11245974
- TGFBI (transforming growth factor beta induced): ExTRI2; PMID 35685460
- TP53 (tumor protein p53): ExTRI2 (1 up, 2 down); PMID 26902421
- SFRP2 (secreted frizzled related protein 2): ExTRI2; PMID 32571845

Targets with no sign in the literature, given a positive sign by the database's default rules (29):
- ADAM10 (ADAM metallopeptidase domain 10): ExTRI2; PMID 26867947
- ALOX5 (arachidonate 5-lipoxygenase): ExTRI2; PMID 32096311
- AQP2 (aquaporin 2): ExTRI2; PMID 19996160
- AQP3 (aquaporin 3 (Gill blood group)): ExTRI2; PMID 19996160
- BIRC5 (baculoviral IAP repeat containing 5): ExTRI2; PMID 34517565
- CAPZB (capping actin protein of muscle Z-line subunit beta): ExTRI2; PMID 27391153
- CD4 (CD4 molecule): ExTRI2, TRRUST, NTNU Curated; PMID 7760814
- CDH1 (cadherin 1): ExTRI2; PMID 36395409
- CDK4 (cyclin dependent kinase 4): ExTRI2; PMID 36890610
- DES (desmin): ExTRI2; PMID 18710939
- EFNB2 (ephrin B2): ExTRI2; PMID 19883626
- ESR1 (estrogen receptor 1): ExTRI2; PMID 22976807
- FOXF2 (forkhead box F2): ExTRI2; PMID 28577976
- FTH1 (ferritin heavy chain 1): ExTRI2; PMID 36164395
- GDF15 (growth differentiation factor 15): ExTRI2; PMID 21682879
- HTR1A (5-hydroxytryptamine receptor 1A): TRRUST, TFactS; PMID 8626793, 20100814
- IAPP (islet amyloid polypeptide): ExTRI2; PMID 1454839
- MIR34A (microRNA 34a): ExTRI2; PMID 22102859
- NEIL3 (nei like DNA glycosylase 3): ExTRI2; PMID 37121465
- NOP2 (NOP2 nucleolar protein): ExTRI2; PMID 37398932
- PGC (progastricsin): ExTRI2; PMID 21682879
- PRB1 (proline rich protein BstNI subfamily 1): ExTRI2; PMID 24389104
- PROS1 (protein S): GEREDB; PMID 14652633
- PROX1 (prospero homeobox 1): GEREDB; PMID 18400094
- PTEN (phosphatase and tensin homolog): ExTRI2; PMID 35456450
- SERPINB5 (serpin family B member 5): ExTRI2; PMID 27391153
- VCL (vinculin): ExTRI2; PMID 36395409
- WNT11 (Wnt family member 11): ExTRI2; PMID 29432158
- WNT4 (Wnt family member 4): ExTRI2; PMID 29432158
